CYP1A2 protein (gene CYP1A2, UniProt A6H748, BMDBP01440)

Organism: Bos taurus
Type: enzyme
General function: Secondary metabolites biosynthesis, transport and catabolism
Specific function: Cytochromes P450 are a group of heme-thiolate monooxygenases.

Associated metabolites:
Iron; Heme